# RHBDD1
Organism: Homo sapiens
Identifier: Q8TEB9
Protein name: Rhomboid-related protein 4

Regulation collected from pathway and interaction resources:
1. AR (Androgen receptor) regulates transcription of RHBDD1 [HTRIdb; PMID 20610535]
2. FOXP3 (Forkhead box protein P3) regulates transcription of RHBDD1 [HTRIdb; PMID 20554955]
3. Binding partners, no direction known: RNF5 [HINT, HuRI, IntAct; PMID 33961781, 32296183]; VCP [ELM, HINT, Lit-BM-17; PMID 27407164]

Intercellular roles and location: intracellular, transmembrane